Organism: Homo sapiens

Regulation collected from pathway and interaction resources:
- APP (Amyloid-beta precursor protein) acts on [this gene product] [CellChatDB, CellPhoneDB, CellTalkDB, EMBRACE, Fantom5, ICELLNET, InnateDB, Ramilowski2015, connectomeDB2020, iTALK, talklr; PMID 19849849, 21832049]
- HLA-DMA (HLA class II histocompatibility antigen, DM alpha chain) activates [this gene product] [HPRD, KEGG, Macrophage, Wang; PMID 8574855, 2391366]
- HLA-DMB (HLA class II histocompatibility antigen, DM beta chain) activates [this gene product] [HPRD, Macrophage, Wang; PMID 8574855, 2391366]
- MIF (Macrophage migration inhibitory factor) activates [this gene product] [CellTalkDB, HPRD, ICELLNET, Kirouac2010, SIGNOR, Wang, connectomeDB2020; PMID 12782713, 26039541]
- CTSL (Procathepsin L) activates [this gene product] [HINT, HPRD, Wang; PMID 10022822]
- CXCR4 (C-X-C chemokine receptor type 4) inhibits [this gene product] [SPIKE, Wang; PMID 19665027]
- Signalling regulators without a cited paper, each activates [this gene product]: CTSB, LGMN [KEGG, Wang]; CTSH [KEGG]; CTSS, IFNG [Wang]
- NFKB1 complex induces transcription of [this gene product] [DoRothEA-A, ExTRI, HTRI, TRRUST; PMID 15034025, 8164652]
- NFKB1+NFKB2 complex induces transcription of [this gene product] [DoRothEA-A, ExTRI, HTRI, TRRUST; PMID 15034025, 8164652]
- NFKB1+REL complex induces transcription of [this gene product] [DoRothEA-A, ExTRI, HTRI, TRRUST; PMID 15034025, 8164652]
- NFKB1+RELA complex induces transcription of [this gene product] [DoRothEA-A, ExTRI, HTRI, TRRUST; PMID 15034025, 8164652]
- NFKB1+RELB complex induces transcription of [this gene product] [DoRothEA-A, ExTRI, HTRI, TRRUST; PMID 15034025, 8164652]
- NFKB2 complex induces transcription of [this gene product] [DoRothEA-A, ExTRI, HTRI, TRRUST; PMID 15034025, 8164652]
- NFKB2+REL complex induces transcription of [this gene product] [DoRothEA-A, ExTRI, HTRI, TRRUST; PMID 15034025, 8164652]
- NFKB2+RELA complex induces transcription of [this gene product] [DoRothEA-A, ExTRI, HTRI, TRRUST; PMID 15034025, 8164652]
- NFKB2+RELB complex induces transcription of [this gene product] [DoRothEA-A, ExTRI, HTRI, TRRUST; PMID 15034025, 8164652]
- REL complex induces transcription of [this gene product] [DoRothEA-A, ExTRI, HTRI, TRRUST; PMID 15034025, 8164652]
- RELA complex induces transcription of [this gene product] [DoRothEA-A, ExTRI, HTRI, TRRUST; PMID 15034025, 8164652]
- RELA+RELB complex induces transcription of [this gene product] [DoRothEA-A, ExTRI, HTRI, TRRUST; PMID 15034025, 8164652]
- RELB complex induces transcription of [this gene product] [DoRothEA-A, ExTRI, HTRI, TRRUST; PMID 15034025, 8164652]
- REL+RELA complex induces transcription of [this gene product] [DoRothEA-A, ExTRI, HTRI, TRRUST; PMID 15034025, 8164652]
- REL+RELB complex induces transcription of [this gene product] [DoRothEA-A, ExTRI, HTRI, TRRUST; PMID 15034025, 8164652]
- NFKB1 (Nuclear factor NF-kappa-B p105 subunit) induces transcription of [this gene product] [DoRothEA-A, ENCODE-proximal, HTRI, HTRIdb, TRRUST, DoRothEA confidence A; PMID 8164652]
- NFYB (Nuclear transcription factor Y subunit beta) induces transcription of [this gene product] [ExTRI, KEGG, ReMap, DoRothEA confidence B; PMID 11160854]
- REL (Proto-oncogene c-Rel) induces transcription of [this gene product] [HTRI, HTRIdb, DoRothEA confidence D; PMID 8164652]
- RELA (Transcription factor p65) induces transcription of [this gene product] [DoRothEA-A, HTRI, HTRIdb, TRRUST, DoRothEA confidence A; PMID 8164652]
- Transcription factors without a cited paper, each regulates transcription of [this gene product]: CREB1, NFYA [KEGG, ReMap, DoRothEA confidence B]; RFX5 [ARACNe-GTEx, ENCODE-proximal, HOCOMOCO, KEGG, ReMap, DoRothEA confidence A]
- Small molecules without a cited paper, each acts on [this gene product]: 135565923 [CancerDrugsDB]
- Binding partners, no direction known: CD44 [HINT, HPRD; PMID 27872288, 29190904, 8343954]; [this gene product] [HINT, HPRD; PMID 38687785, 9843486, 9752000]; HLA-DPA1 [HPRD, Macrophage, SPIKE; PMID 16242130, 2391366]; HLA-DPB1 [HINT, HPRD, Macrophage; PMID 30833792, 33961781, 16242130, 2391366]; HLA-DQA1 [HINT, HPRD, IntAct, Lit-BM-17, Macrophage, SPIKE; PMID 16242130, 28364043, 38687785, 25241761, 2391366]; HLA-DQB1 [HINT, HPRD, Macrophage; PMID 28364043, 38687785, 16242130, 2391366]; HLA-DRA [HINT, HPRD, Macrophage, SPIKE; PMID 16242130, 21115828, 22084083, 22820093, 27827392, 33961781, 37142807, 38687785, 7477400, 2391366]; HLA-DRB1 [HINT, Macrophage; PMID 21115828, 22084083, 22820093, 27827392, 33961781, 37142807, 38687785, 7477400, 2391366]; LPAR3 [HuRI, IntAct; PMID 32296183]; NRAC [HuRI, IntAct; PMID 32296183]; UPK2 [HuRI, IntAct; PMID 32296183]

Intercellular roles and location: adhesion, cell adhesion, cell surface, extracellular, intracellular, plasma membrane, plasma membrane transmembrane, receptor, secreted, transmembrane, transmembrane predicted

Target: CD74
Identifier: P04233
Protein name: HLA class II histocompatibility antigen gamma chain